Left side:
- CDP [CDP(3−)]: CHEBI:58069; formula C9H12N3O11P2, charge -3; SMILES Nc1ccn([C@@H]2O[C@H](COP(=O)([O-])OP(=O)([O-])[O-])[C@@H](O)[C@H]2O)c(=O)n1
- GTP [GTP(4−)]: CHEBI:37565; formula C10H12N5O14P3, charge -4; SMILES Nc1nc2c(ncn2[C@@H]2O[C@H](COP(=O)([O-])OP(=O)([O-])OP(=O)([O-])[O-])[C@@H](O)[C@H]2O)c(=O)[nH]1
Right side:
- CTP [CTP(4−)]: CHEBI:37563; formula C9H12N3O14P3, charge -4; SMILES Nc1ccn([C@@H]2O[C@H](COP(=O)([O-])OP(=O)([O-])OP(=O)([O-])[O-])[C@@H](O)[C@H]2O)c(=O)n1
- GDP [GDP(3−)]: CHEBI:58189; formula C10H12N5O11P2, charge -3; SMILES Nc1nc2c(ncn2[C@@H]2O[C@H](COP(=O)([O-])OP(=O)([O-])[O-])[C@@H](O)[C@H]2O)c(=O)[nH]1
Reaction SMILES (left to right): NC1=NC(=O)N([C@@H]2O[C@H](COP(=O)([O-])OP(=O)([O-])[O-])[C@@H](O)[C@H]2O)C=C1.NC1=NC2=C(N=CN2[C@@H]2O[C@H](COP(=O)([O-])OP(=O)([O-])OP(=O)([O-])[O-])[C@@H](O)[C@H]2O)C(=O)N1>>NC1=NC(=O)N([C@@H]2O[C@H](COP(=O)([O-])OP(=O)([O-])OP(=O)([O-])[O-])[C@@H](O)[C@H]2O)C=C1.NC1=NC2=C(N=CN2[C@@H]2O[C@H](COP(=O)([O-])OP(=O)([O-])[O-])[C@@H](O)[C@H]2O)C(=O)N1
Status: approved, chemically balanced.

Enzymes curated in Swiss-Prot (16 proteins, 10 organisms):
- Homo sapiens (Human): AK1, Adenylate kinase isoenzyme 1 (P00568; experimental; PMID:23416111); AK4, Adenylate kinase 4, mitochondrial (P27144; experimental; PMID:23416111); AK9, Adenylate kinase 9 (Q5TCS8; experimental; PMID:23416111)
- Bos taurus (Bovine): AK1, Adenylate kinase isoenzyme 1 (P00570; by similarity); AK4, Adenylate kinase 4, mitochondrial (Q0VCP1; by similarity)
- Cyprinus carpio (Common carp): ak1, Adenylate kinase isoenzyme 1 (P12115; by similarity)
- Gallus gallus (Chicken): AK1, Adenylate kinase isoenzyme 1 (P05081; by similarity)
- Mesocricetus auratus (Golden hamster): Ak1, Adenylate kinase isoenzyme 1 (P86195; by similarity)
- Mus musculus (Mouse): Ak9, Adenylate kinase 9 (G3UYQ4; by similarity); Ak1, Adenylate kinase isoenzyme 1 (Q9R0Y5; by similarity); Ak4, Adenylate kinase 4, mitochondrial (Q9WUR9; by similarity)
- Oryctolagus cuniculus (Rabbit): AK1, Adenylate kinase isoenzyme 1 (P00569; by similarity)
- Pongo abelii (Sumatran orangutan) (Pongo pygmaeus abelii): AK4, Adenylate kinase 4, mitochondrial (Q5R421; by similarity)
- Rattus norvegicus (Rat): Ak1, Adenylate kinase isoenzyme 1 (P39069; by similarity); Ak4, Adenylate kinase 4, mitochondrial (Q9WUS0; by similarity)
- Sus scrofa (Pig): AK1, Adenylate kinase isoenzyme 1 (P00571; by similarity)

Literature: PMID:23416111

These participants make up RHEA:79859: CDP + GTP = CTP + GDP
Specific form of: a ribonucleoside 5'-diphosphate + GTP = a ribonucleoside 5'-triphosphate + GDP (RHEA:79879)
